MGMT
Organism: Homo sapiens

Complexes listed under this subunit:
1. MGMT x2 [PDB; PDB:1t39, PDB:1yfh]